A drug

## Properties
- Formula: C21H28O2
- Exact mass: 312.2089
- Mol weight: 312.44

## Efficacy
- Anti-endometriosis, Menstruation disorder agent, Progesterone receptor agonist

## Targets
- NR3C3 (PGR)

## Pathways of the targets
- Oocyte meiosis (hsa04114)
- Progesterone-mediated oocyte maturation (hsa04914)
- Estrogen signaling pathway (hsa04915)

## Interactions
- Drug interaction

## Class
- Hormonal agent
- DG02004  Progesterone
- DG01666  Progesterone receptor agonist

The drug described above: Demegestone (INN)
KEGG drug D07223

## Classification
- Anatomical Therapeutic Chemical (ATC) classification > G GENITO URINARY SYSTEM AND SEX HORMONES > G03 SEX HORMONES AND MODULATORS OF THE GENITAL SYSTEM > G03D PROGESTOGENS > G03DB Pregnadien derivatives > G03DB05 Demegestone
- Drug groups > Hormonal agent > DG02004  Progesterone
- Drug groups > Hormonal agent > DG01666  Progesterone receptor agonist
- Target-based classification of drugs > Nuclear receptors > Estrogen like receptors > 3-Ketosteroid receptor > NR3C3 (PGR)

## Comment
- Progestin, pregnadiene derivative
- ATC code: G03DB05

## Cross-references
- CAS: 10116-22-0
- PubChem: 51091561
- LigandBox: D07223
- NIKKAJI: J8.981H
